EC 2.7.7.23: UDP-N-acetylglucosamine diphosphorylase (BRENDA) (part 1 of 8)
Reaction: UTP + N-acetyl-alpha-D-glucosamine 1-phosphate = diphosphate + UDP-N-acetyl-alpha-D-glucosamine
Class: Transferases > Transferring phosphorus-containing groups > Nucleotidyltransferases
Synonyms: acetylglucosamine 1-phosphate uridylyltransferase, AGX1, AGX2, CL6EHI_021200, CL6EHI_039830, EnhiA.01126.a, EnhiA.01126.b, GlcNAc-1-P uridyltransferase, GlcNAc-1-P UTase, GlcNAc-1-phosphate nucleotidylyltransferase, GLCNAC1PUT1, GLCNAC1PUT2, GlmU, hiGlmU, LmUAP1, LmUAP2, LOC_Os08g10600, Mmy, More, mummy, N-acetyl-glucosamine-1-phosphate uridyltransferase, N-acetylglucosamine 1-phosphate uridyltransferase, N-acetylglucosamine-1-phosphate uridyltransferase, N-acetylglucosamine-1-phosphate uridylyltransferase, N-acetylglucosamine-1-phosphate-uridyltransferase/glucosamine-1-phosphate-acetyltransferase, Os08g10600, Rv1018c, spl29, spotted leaf 29, ST0452, Tb11.02.0120, UAP, UAP enzyme, UAP1, UAP2, UDP N-acetylglucosamine pyrophosphorylases 1, UDP N-acetylglucosamine pyrophosphorylases 2, UDP-GlcNAc pyrophosphorylase, UDP-GlcNAc pyrophosphorylase (UAP), UDP-HexNAc pyrophosphorylase, UDP-N-acetylglucosamine diphosphorylase 1, UDP-N-acetylglucosamine diphosphorylase 2, UDP-N-acetylglucosamine pyrophosphorylase, UDP-N-acetylglucosamine pyrophosphorylase (UAP), UDP-N-acetylglucosamine pyrophosphorylase 1, UDP-N-acetylglucosamine pyrophosphorylase/glucosamine-1-phosphate N-acetyltransferase, UDP-N-acetylglucosamine pyrophosphorylases, UDP-N-acetylglucosamine-diphosphorylase, UDPacetylglucosamine pyrophosphorylase, UNAcP, uridine diphosphate N-acetylglucosamine pyrophosphorylase, uridine diphosphate-N-acetylglucosamine pyrophosphorylase, uridine diphosphoacetylglucosamine phosphorylase, uridine diphosphoacetylglucosamine pyrophosphorylase, uridine-diphospho-N-acetylglucosamine pyrophosphorylase, UTP:2-acetamido-2-deoxy-alpha-D-glucose-1-phosphate uridylyltransferase, UTP:N-acetylglucosamine-1-P uridylyltransferase, Ydl103c protein
BRENDA pathways: UDP-GlcNAc biosynthesis; degradation of hexoses; glycogen biosynthesis
KEGG pathways: Amino sugar and nucleotide sugar metabolism; Biosynthesis of secondary metabolites; Galactose metabolism; Glycerolipid metabolism; Pentose and glucuronate interconversions; Starch and sucrose metabolism
MetaCyc pathways: UDP-N-acetyl-D-galactosamine biosynthesis II; UDP-N-acetyl-D-galactosamine biosynthesis III; UDP-N-acetyl-D-glucosamine biosynthesis I; UDP-N-acetyl-D-glucosamine biosynthesis II; UDP-alpha-D-glucose biosynthesis; peptidoglycan recycling I; stachyose degradation; sucrose biosynthesis II; sucrose degradation II (sucrose synthase); type I lipoteichoic acid biosynthesis (S. aureus)

Protein:
- Escherichia coli, Ovis aries, Staphylococcus aureus, Saccharomyces cerevisiae, Neurospora crassa, Neurospora crassa IFO 6178, Sus scrofa, Giardia intestinalis, Homo sapiens, Candida albicans, Drosophila melanogaster, Mycobacterium tuberculosis, Mycobacterium tuberculosis H37Rv, Moniliophthora perniciosa, Moniliophthora perniciosa CCMB 0257, Yersinia pseudotuberculosis, Yersinia pseudotuberculosis YPIII, Trypanosoma brucei, Leptinotarsa decemlineata, Xanthomonas oryzae pv. oryzae, Escherichia coli ATCC 25922 [Mengin-Lecreulx 1994, Pompeo 2001, Pattabiraman 1961, Strominger 1959, Yamamoto 1976, Yamamoto 1978, Yamamoto 1979, Yamamoto 1980, Szumilo 1996, De Luca 1996, Bulik 1998, Mio 1998, Wang-Gillam 1998, Wang-Gillam 2000, Bulik 2000, Shao 2002, Brown 1999, Maruyama 2006, Maruyama 2007, Schimmelpfeng 2006, Yin 2008, Guan 2009, Santos Jr. 2011, Vithani 2014, Patin 2015]
- further papers [Urbaniak 2013, Shi 2016, Qi 2015, Sharma 2016b]
- calf; Bos taurus [Strominger 1959]
- salmon louse; Lepeophtheirus salmonis [Braden 2020]
- A0A089PRC4; Bombyx mori [Palaka 2019]
- C4M036, EHI_039830 (C4MA87); Entamoeba histolytica [Edwards 2015]
- D2KLJ1, D2KLJ2 (D2KLJ1: isoform UAP1; D2KLJ2: isoform UAP2); Tribolium castaneum [Arakane 2011]
- E2LRY8; Moniliophthora perniciosa [Santos Junior 2013]
- GLCNAC1PUT2 (O64765), GLCNAC1PUT1 (Q940S3) (GLCNAC1PUT2 (O64765): isoform GLCNAC1PUT2; GLCNAC1PUT1 (Q940S3): isoform GLCNAC1PUT1); Arabidopsis thaliana [Yang 2010]
- glmU (A5U161); Mycobacterium tuberculosis, Mycobacterium tuberculosis ATCC 25177 [Craggs 2018, Han 2019]
- glmU (P0ACC7); Escherichia coli, Escherichia coli K12, Escherichia coli ATCC 25922 [Sulzenbacher 2001, Olsen 2001, Trempe 2011, Wang 2015b, Honda 2017a, Honda 2017b, Sharma 2016c]
- glmU (P0ACC7) (Escherichia coli K-12); Escherichia coli, Escherichia coli ATCC 25922 [Sharma 2015, Sharma 2016a]
- glmU (P43889); Haemophilus influenzae [Mochalkin 2008]
- glmU (P9WMN3); Mycobacterium tuberculosis, Mycobacterium tuberculosis H37Rv, Mycobacterium tuberculosis ATCC 25618 [Jagtap 2012, Dziadek 2016, Soni 2015, Rani 2015, Jagtap 2013, Tran 2013, Bais 2020, Patel 2020]
- glmU (P9WMN3) (bifunctional UDP-N-acetylglucosamine diphosphorylase, EC 2.7.7.23, and glucosamine-1-phosphate N-acetyltransferase, EC 2.3.1.157); Mycobacterium tuberculosis, Mycobacterium tuberculosis H37Rv [Zhou 2011]
- glmU (Q2P7P9) (bifunctional UDP-N-acetylglucosamine diphosphorylase, EC 2.7.7.23, and glucosamine-1-phosphate N-acetyltransferase, EC 2.3.1.157); Xanthomonas oryzae pv. oryzae, Xanthomonas oryzae pv. oryzae MAFF 311018 [Min 2012]
- glmU (Q50986) (strains MS11-A42 and MS11-F3); Neisseria gonorrhoeae [Ullrich 1995]
- glmU (Q97R46); Streptococcus pneumoniae [Sulzenbacher 2001, Kostrewa 2001]
- mmy (Q9Y0Z0); Drosophila melanogaster [Humphreys 2013]
- Os08g0206900 (Q6ZJ97); Oryza sativa Japonica Group ZH11 [Wang 2015a]
- Os08g0206900 (Q6ZJ97) (Os08g0206900 (Q6ZJ97): SPL29; cvs. Guangzhan63s, 10N056, Yuehui9113, and Zhonghua 11); Oryza sativa Japonica Group [Wang 2015a]
- QRI1 (P43123); Saccharomyces cerevisiae [Mio 1998]
- STK_04520 (Q975F9); Sulfurisphaera tokodaii, Sulfurisphaera tokodaii 7, Sulfurisphaera tokodaii DSM 16993 / JCM 10545 / NBRC 100140 / 7, Sulfurisphaera tokodaii DSM 16993 [Zhang 2005a, Zhang 2010, Zhang 2007a, Zhang 2015, Honda 2017a, Honda 2018, Dadashipour 2018, Zhang 2007b, Zhang 2005b, Honda 2017b]
- STK_04520 (Q975F9) (STK_04520 (Q975F9): multifunctional enzyme); Sulfurisphaera tokodaii [Honda 2017b]
- T1RR64, T1RRG3; Locusta migratoria [Liu 2013]
- Tb11.02.0120 (Q386Q8); Trypanosoma brucei brucei, Trypanosoma brucei brucei 927 / 4 GUTat10.1 / TREU927 [Urbaniak 2013]
- UAP (Q8MUP8) (Portland 1 strain, ATCC30888); Giardia intestinalis [Mok 2005a, Mok 2005b]
- UAP1 (O74933); Candida albicans [Mio 1998, Bais 2020]
- UAP1 (Q16222); Homo sapiens [Urbaniak 2013, Debets 2020]

Reaction and mechanism:
- UTP + N-acetyl-alpha-D-glucosamine 1-phosphate = diphosphate + UDP-N-acetyl-alpha-D-glucosamine catalytic mechanism for the uridyltransfer reaction in the bifunctional enzyme GlmU, overview. The enzyme has distinct roles for Mg2+A and Mg2+B in substrate stabilization, nucleophile activation and transition-state stabilization; Mycobacterium tuberculosis [Jagtap 2013]

Natural substrates and products:
- N-acetylglucosamine-1-phosphate uridyltransferase (GlmU) is a bifunctional enzyme catalyzing the reactions of EC 2.3.1.157, N-acetylglucosamine-1-phosphate uridyltransferase, and 2.7.7.23, UDP-N-acetylglucosamine diphosphorylase, the enzyme catalyzes the two reactions, acetyl transfer and uridyl transfer, at two independent domains, regulation, overview; Mycobacterium tuberculosis [Jagtap 2012]
- N-acetylglucosamine-1-phosphate uridyltransferase (GlmU) is a pivotal bifunctional enzyme, its N- and C-terminal domains catalyzes uridyltransferase, EC 2.7.7.23, and acetyltransferase, EC 2.3.1.157, activities, respectively; Mycobacterium tuberculosis, Mycobacterium tuberculosis H37Rv [Rani 2015]
- bifunctional enzyme that catalyzes two consecutive reactions leading to the biosynthesis of UDP-N-acetylglucosamine, in the first reaction, GlmU catalyzes the CoA-dependent acetylation of glucosamine-1-phosphate to afford N-acetylglucosamine-1-phosphate, in the second reaction, the UMP moiety from a UTP molecule is transferred to N-acetyl-alpha-D-glucosamine 1-phosphate to give the final product UDP-GlcNAc; Mycobacterium tuberculosis, Mycobacterium tuberculosis H37Rv [Yin 2008]
- glycosylation pathway; Drosophila melanogaster [Schimmelpfeng 2006]
- the N-acetylglucosamine-1-phosphate-uridyltransferase/glucosamine-1-phosphate-acetyltransferase (GlmU) enzyme is a bifunctional enzyme with both acetyltransferase and uridylyltransferase (pyrophosphorylase) activities, catalyzing the reactions of EC 2.3.1.157, N-acetylglucosamine-1-phosphate uridyltransferase, and 2.7.7.23, UDP-N-acetylglucosamine diphosphorylase. Acetyltransfer precedes uridyltransfer with both the acetyltransferase and uridyltransferase reactions taking place in two separable active sites in bifunctional GlmU where the acetyltransferase domain of GlmU does not show homology with its eukaryotic counterpart; Escherichia coli, Escherichia coli ATCC 25922 [Sharma 2015]
- the N-acetylglucosamine-1-phosphate-uridyltransferase/glucosamine-1-phosphate-acetyltransferase (GlmU) enzyme is a bifunctional enzyme with both acetyltransferase and uridylyltransferase (pyrophosphorylase) activities, catalyzing the reactions of EC 2.3.1.157, N-acetylglucosamine-1-phosphate uridyltransferase, and 2.7.7.23, UDP-N-acetylglucosamine diphosphorylase. The synthesis of the two metabolic intermediates N-acetylglucosamine-1-phosphate (GlcNAc-1-P) and UDP-GlcNAc is catalyzed by the C- and N-terminal domains, respectively. UDP-GlcNAc is a key metabolite essential for the synthesis of peptidoglycan, disaccharide linker, arabinogalactan and mycothiols; Mycobacterium tuberculosis, Mycobacterium tuberculosis H37Rv, Mycobacterium tuberculosis ATCC 25618 [Soni 2015]
- the bifunctional role of GlmU arises from two independent domains of the enzyme which possess acetyltransferase, EC 2.3.1.157, and uridyltransferase, EC 2.7.7.23, activities. The acetyltransferase domain, found in the C-terminus of the protein, is responsible for the first step of the reaction, in which an acetyl group is transferred from AcCoA to GlcN-1-P forming GlcNAc-1-P. GlcNAc-1-P then serves as a substrate for the uridyltransferase active site in the N-terminus of the enzyme which forms UDP-GlcNAc; Mycobacterium tuberculosis, Mycobacterium tuberculosis H37Rv [Tran 2013]
- diphosphate + UDP-N-acetyl-D-glucosamine <=> UTP + N-acetyl-alpha-D-glucosamine 1-phosphate (amino sugar metabolism); Escherichia coli, Escherichia coli JM83, Ovis aries, Staphylococcus aureus, Bos taurus, Saccharomyces cerevisiae, Neurospora crassa, Neurospora crassa IFO 6178, Neisseria gonorrhoeae, Sus scrofa, Giardia intestinalis, Homo sapiens, Candida albicans, Streptococcus pneumoniae [Mengin-Lecreulx 1994, Pompeo 2001, Pattabiraman 1961, Strominger 1959, Yamamoto 1976, Yamamoto 1978, Yamamoto 1979, Yamamoto 1980, Ullrich 1995, Szumilo 1996, De Luca 1996, Bulik 1998, Mio 1998, Wang-Gillam 1998, Wang-Gillam 2000, Bulik 2000, Sulzenbacher 2001, Shao 2002, Olsen 2001, Kostrewa 2001, Brown 1999]
- diphosphate + UDP-N-acetyl-D-glucosamine <=> UTP + N-acetyl-alpha-D-glucosamine 1-phosphate (deficiency mutant fully swollen and some are lysed); Saccharomyces cerevisiae [Mio 1998]
- diphosphate + UDP-N-acetyl-D-glucosamine <=> UTP + N-acetyl-alpha-D-glucosamine 1-phosphate (enzyme of the Leloir pathway); Escherichia coli [De Luca 1996]
- diphosphate + UDP-N-acetyl-D-glucosamine <=> UTP + N-acetyl-alpha-D-glucosamine 1-phosphate (involved in formation of N-linked oligosaccharides); Sus scrofa [Szumilo 1996]
- diphosphate + UDP-N-acetyl-D-glucosamine <=> UTP + N-acetyl-alpha-D-glucosamine 1-phosphate (involved in synthesis of peptidoglycan and lipopolysaccharide); Escherichia coli, Streptococcus pneumoniae [Mengin-Lecreulx 1994, De Luca 1996, Sulzenbacher 2001, Shao 2002, Kostrewa 2001]
- diphosphate + UDP-N-acetyl-D-glucosamine <=> UTP + N-acetyl-alpha-D-glucosamine 1-phosphate (involved in synthesis of peptidoglycan and teichoic acid); Saccharomyces cerevisiae, Neurospora crassa [Yamamoto 1980]
- diphosphate + UDP-N-acetyl-D-glucosamine <=> UTP + N-acetyl-alpha-D-glucosamine 1-phosphate (involved in the interconversion of various amino sugars and in the synthesis of mucopolysaccharides, glycopeptides, chitin); Saccharomyces cerevisiae, Neurospora crassa, Neurospora crassa IFO 6178, Giardia intestinalis, Homo sapiens, Candida albicans [Yamamoto 1976, Yamamoto 1979, Bulik 1998, Mio 1998, Wang-Gillam 2000]
- diphosphate + UDP-N-acetyl-D-glucosamine <=> UTP + N-acetyl-alpha-D-glucosamine 1-phosphate (key enzyme of encystment); Giardia intestinalis [Bulik 2000]
- N-acetyl-D-glucosamine 1-phosphate + UTP -> UDP-N-acetyl-D-glucosamine + diphosphate; Candida albicans [Maruyama 2006]
- N-acetylglucosamine 1-phosphate + uridine 5'-triphosphate <=> uridine-diphospho-N-acetylglucosamine + diphosphate; Candida albicans [Maruyama 2007]
- UTP + N-acetyl-alpha-D-galactosamine 1-phosphate -> diphosphate + UDP-N-acetyl-alpha-D-galactosamine (reaction of EC 2.7.7.83); Homo sapiens [Debets 2020]
- UTP + N-acetyl-alpha-D-galactosamine 1-phosphate <=> diphosphate + UDP-N-acetyl-alpha-D-galactosamine; Oryza sativa Japonica Group, Oryza sativa Japonica Group ZH11 [Wang 2015a]
- UTP + N-acetyl-alpha-D-glucosamine 1-phosphate -> diphosphate + UDP-N-acetyl-alpha-D-glucosamine; Mycobacterium tuberculosis, Moniliophthora perniciosa, Sulfurisphaera tokodaii, Sulfurisphaera tokodaii 7, Sulfurisphaera tokodaii DSM 16993 / JCM 10545 / NBRC 100140 / 7, Escherichia coli, Escherichia coli ATCC 25922, Yersinia pseudotuberculosis, Yersinia pseudotuberculosis YPIII, Mycobacterium tuberculosis H37Rv, Mycobacterium tuberculosis ATCC 25618, Entamoeba histolytica, Drosophila melanogaster, Leptinotarsa decemlineata, Oryza sativa Japonica Group, Oryza sativa Japonica Group ZH11, Locusta migratoria, Xanthomonas oryzae pv. oryzae, Sulfurisphaera tokodaii DSM 16993, Mycobacterium tuberculosis ATCC 25177, Candida albicans, Bombyx mori, Lepeophtheirus salmonis, Homo sapiens [Jagtap 2012, Santos Junior 2013, Zhang 2015, Vithani 2014, Sharma 2015, Patin 2015, Sharma 2016a, Dziadek 2016, Soni 2015, Rani 2015, Edwards 2015, Humphreys 2013, Shi 2016, Wang 2015a, Liu 2013, Wang 2015b, Tran 2013, Qi 2015, Zhang 2005b, Honda 2017b, Craggs 2018, Han 2019, Bais 2020, Palaka 2019, Patel 2020]
- UTP + N-acetyl-alpha-D-glucosamine 1-phosphate -> diphosphate + UDP-N-acetyl-alpha-D-glucosamine; further papers [Braden 2020, Sharma 2016c, Debets 2020]
- UTP + N-acetyl-alpha-D-glucosamine 1-phosphate -> diphosphate + UDP-N-acetyl-alpha-D-glucosamine (because the multifunctional ST0452 protein is capable of catalyzing the last two reactions (Ec 2.3.1.157 and EC 2.7.7.23 (UDP-N-acetylglucosamine diphosphorylase)) of the bacteria-type four-step biosynthesis pathway of UDP-GlcNAc from fructose 6-phosphate, the ST0452 protein plays an important role for the bacteria-type UDP-GlcNAc biosynthesis pathway in this archaeon); Sulfurisphaera tokodaii, Sulfurisphaera tokodaii 7 [Zhang 2010]
- UTP + N-acetyl-alpha-D-glucosamine 1-phosphate -> diphosphate + UDP-N-acetyl-alpha-D-glucosamine (the enzyme is involved in biosyntheis of UDP-N-acetylglusosamine); Sulfurisphaera tokodaii, Sulfurisphaera tokodaii DSM 16993 [Dadashipour 2018]
- UTP + N-acetyl-alpha-D-glucosamine 1-phosphate -> diphosphate + UDP-N-acetyl-alpha-D-glucosamine (the enzyme is involved in the cell wall biosynthesis of Gram-negative organisms); Escherichia coli, Escherichia coli ATCC 25922 [Sharma 2016b]
- UTP + N-acetyl-alpha-D-glucosamine 1-phosphate -> diphosphate + UDP-N-acetyl-D-glucosamine (involved in the synthesis of UDP-N-acetyl-galactoseamine, which is important for cyst wall synthesis); Giardia intestinalis [Mok 2005b]
- UTP + N-acetyl-alpha-D-glucosamine 1-phosphate -> diphosphate + UDP-N-acetyl-D-glucosamine (involved in the synthesis of UDP-N-acetyl-galactoseamine, which is required for cyst wall synthesis); Giardia intestinalis [Mok 2005a]
- UTP + N-acetyl-alpha-D-glucosamine 1-phosphate <=> diphosphate + UDP-N-acetyl-alpha-D-glucosamine; Trypanosoma brucei, Mycobacterium tuberculosis, Bombyx mori [Urbaniak 2013, Jagtap 2013, Palaka 2019]
- UTP + N-acetyl-alpha-D-glucosamine 1-phosphate <=> diphosphate + UDP-N-acetyl-alpha-D-glucosamine (the enzyme is involved in biosynthesis of UDP-N-acetyl-alpha-D-glucosamine, an activated and essential form of N-acetyl-alpha-D-glucosamine that is an important component in the polysaccharide structure of most organisms); Sulfurisphaera tokodaii, Sulfurisphaera tokodaii 7 [Zhang 2007a]

References:
[Mengin-Lecreulx 1994] Mengin-Lecreulx, D.; van Heijenoort, J. Copurification of glucosamine-1-phosphate acetyltransferase and N-acetylglucosamine-1-phosphate uridyltransferase activities of Escherichia coli: characterization of the glmU gene product as a bifunctional enzyme catalyzing two subsequent steps in the pathway for UDP-N-acetylglucosamine synthesis (1994), J. Bacteriol., 176, 5788-5795.
[Pompeo 2001] Pompeo, F.; Bourne, Y.; Van Heijenoort, J.; Fassy, F.; Mengin-Lecreulx, D. Dissection of the bifunctional Escherichia coli N-acetylglucosamine-1-phosphate uridyltransferase enzyme into autonomously functional domains and evidence that trimerization is absolutely required for glucosamine-1-phosphate acetyltransferase activity and cell growth (2001), J. Biol. Chem., 276, 3833-3839.
[Pattabiraman 1961] Pattabiraman, T.N.; Bachhawat, B.K. Purification of uridine diphosphoacetylglucosamine pyrophosphorylase from sheep brain (1961), Biochim. Biophys. Acta, 50, 129-134.
[Strominger 1959] Strominger, J.L.; Smith, M.S. Uridine diphosphoacetylglucosamine pyrophosphorylase (1959), J. Biol. Chem., 234, 1822-1827.
[Yamamoto 1976] Yamamoto, K.; Kawai, H.; Moriguchi, M.; Tochikura, T. Purification and charcterization of yeast UDP-N-acetylglucosamine pyrophosphorylase (1976), Agric. Biol. Chem., 40, 2275-2281.
[Yamamoto 1978] Yamamoto, K.; Kawai, H.; Moriguchi, M.; Tochikura, T. The effect of magnesium ion on yeast UDP-N-acetylglucosamine pyrophosphorylase and its activation by dithiothreitol (1978), J. Ferment. Technol., 56, 57-58.
[Yamamoto 1979] Yamamoto, K.; Moriguchi, M.; Kawai, H.; Tochikura, T. Purification and some properties of uridine diphosphate N-acetylglucosamine pyrophosphorylase from Neurospora crassa (1979), Can. J. Microbiol., 25, 1381-1386.
[Yamamoto 1980] Yamamoto, K.; Moriguchi, M.; Kawai, H.; Tochikura, T. Inhibition of UDP-N-acetylglucosamine pyrophosphorylase by uridine (1980), Biochim. Biophys. Acta, 614, 367-372.
[Ullrich 1995] Ullrich, J.; van Putten, J.P. Identification of the gonococcal glmU gene encoding the enzyme N-acetylglucosamine 1-phosphate uridyltransferase involved in the synthesis of UDP-GlcNAc (1995), J. Bacteriol., 177, 6902-6909.
[Szumilo 1996] Szumilo, T.; Zeng, Y.; Pastuszak, I.; Drake, R.; Szumilo, H.; Elbein, A.D. Purification to homogeneity and properties of UDP-GlcNAc (GalNAc) pyrophosphorylase (1996), J. Biol. Chem., 271, 13147-13154.
[De Luca 1996] De Luca, C.; Lansing, M.; Crescenzi, F.; Martini, I.; Shen, G.J.; O'Regan, M.; Wong, C.H. Overexpression, one-step purification and characterization of UDP-glucose dehydrogenase and UDP-N-acetylglucosamine pyrophosphorylase (1996), Bioorg. Med. Chem., 4, 131-141.
[Bulik 1998] Bulik, D.A.; Lindmark, D.G.; Jarroll, E.L. Purification and characterization of UDP-N-acetylglucosamine pyrophosphorylase from encysting Giardia (1998), Mol. Biochem. Parasitol., 95, 135-139.
[Mio 1998] Mio, T.; Yabe, T.; Arisawa, M.; Yamada-Okabe, H. The eukaryotic UDP-N-acetylglucosamine pyrophosphorylases. Gene cloning, protein expression, and catalytic mechanism (1998), J. Biol. Chem., 273, 14392-14397.
[Wang-Gillam 1998] Wang-Gillam, A.; Pastuszak, I.; Elbein, A.D. A 17-amino acid insert changes UDP-N-acetylhexosamine pyrophosphorylase specificity from UDP-GalNAc to UDP-GlcNAc (1998), J. Biol. Chem., 273, 27055-27057.
[Wang-Gillam 2000] Wang-Gillam, A.; Pastuszak, I.; Stewart, M.; Drake, R.R.; Elbein, A.D. Identification and modification of the uridine-binding site of the UDP-GalNAc (GlcNAc) pyrophosphorylase (2000), J. Biol. Chem., 275, 1433-1438.
[Bulik 2000] Bulik, D.A.; van Ophem, P.; Manning, J.M.; Shen, Z.; Newburg, D.S.; Jarroll, E.L. UDP-N-acetylglucosamine pyrophosphorylase, a key enzyme in encysting Giardia, is allosterically regulated (2000), J. Biol. Chem., 275, 14722-14728.
[Sulzenbacher 2001] Sulzenbacher, G.; Gal, L.; Peneff, C.; Fassy, F.; Bourne, Y. Crystal structure of Streptococcus pneumoniae N-acetylglucosamine-1-phosphate uridyltransferase bound to acetyl-coenzyme A reveals a novel active site architecture (2001), J. Biol. Chem., 276, 11844-11851.
[Shao 2002] Shao, J.; Zhang, J.; Nahalka, J.; Wang, P.G. Biocatalytic synthesis of uridine 5'-diphosphate N-acetylglucosamine by multiple enzymes co-immobilized on agarose beads (2002), Chem. Commun. (Camb.), 2002, 2586-2587.
[Olsen 2001] Olsen, L.R.; Roderick, S.L. Structure of the Escherichia coli GlmU pyrophosphorylase and acetyltransferase active sites (2001), Biochemistry, 40, 1913-1921.
[Kostrewa 2001] Kostrewa, D.; D'Arcy, A.; Takacs, B.; Kamber, M. Crystal structures of Streptococcus pneumoniae N-acetylglucosamine-1-phosphate uridyltransferase, GlmU, in apo form at 2.33 A resolution and in complex with UDP-N-acetylglucosamine and Mg(2+) at 1.96 A resolution (2001), J. Mol. Biol., 305, 279-289.
[Brown 1999] Brown, K.; Pompeo, F.; Dixon, S.; Mengin-Lecreulx, D.; Cambillau, C.; Bourne, Y. Crystal structure of the bifunctional N-acetylglucosamine 1-phosphate uridyltransferase from Escherichia coli: a paradigm for the related pyrophosphorylase superfamily (1999), EMBO J., 18, 4096-4107.
[Mok 2005a] Mok, M.T.; Tay, E.; Sekyere, E.; Glenn, W.K.; Bagnara, A.S.; Edwards, M.R. Giardia intestinalis: molecular characterization of UDP-N-acetylglucosamine pyrophosphorylase (2005), Gene, 357, 73-82.
[Mok 2005b] Mok, M.T.; Edwards, M.R. Kinetic and physical characterization of the inducible UDP-N-acetylglucosamine pyrophosphorylase from Giardia intestinalis (2005), J. Biol. Chem., 280, 39363-39372.
[Zhang 2005a] Zhang, Z.; Tsujimura, M.; Akutsu, J.; Sasaki, M.; Tajima, H.; Kawarabayasi, Y. Identification of an extremely thermostable enzyme with dual sugar-1-phosphate nucleotidylyltransferase activities from an acidothermophilic archaeon, Sulfolobus tokodaii strain 7 (2005), J. Biol. Chem., 280, 9698-9705.
[Maruyama 2006] Maruyama, D.; Nishitani, Y.; Nonaka, T.; Kita, A.; Fukami, T.A.; Mio, T.; Yamada-Okabe, H.; Yamada-Okabe, T.; Miki, K. Purification, crystallization and preliminary X-ray diffraction studies of UDP-N-acetylglucosamine pyrophosphorylase from Candida albicans (2006), Acta Crystallogr. Sect. F, 62, 1206-1208.
[Maruyama 2007] Maruyama, D.; Nishitani, Y.; Nonaka, T.; Kita, A.; Fukami, T.A.; Mio, T.; Yamada-Okabe, H.; Yamada-Okabe, T.; Miki, K. Crystal structure of uridine-diphospho-N-acetylglucosamine pyrophosphorylase from Candida albicans and catalytic reaction mechanism (2007), J. Biol. Chem., 282, 17221-17230.
[Schimmelpfeng 2006] Schimmelpfeng, K.; Strunk, M.; Stork, T.; Klaembt, C. Mummy encodes an UDP-N-acetylglucosamine-dipohosphorylase and is required during Drosophila dorsal closure and nervous system development (2006), Mech. Dev., 123, 487-499.
[Yin 2008] Yin, J.; Garen, C.R.; Cherney, M.M.; Cherney, L.T.; James, M.N. Expression, purification and preliminary crystallographic analysis of N-acetylglucosamine-1-phosphate uridylyltransferase from Mycobacterium tuberculosis (2008), Acta Crystallogr. Sect. F, F64, 805-808.
[Guan 2009] Guan, W.; Cai, L.; Fang, J.; Wu, B.; George Wang, P. Enzymatic synthesis of UDP-GlcNAc/UDP-GalNAc analogs using N-acetylglucosamine 1-phosphate uridyltransferase (GlmU) (2009), Chem. Commun. (Camb. ), 2009, 6976-6978.
[Mochalkin 2008] Mochalkin, I.; Lightle, S.; Narasimhan, L.; Bornemeier, D.; Melnick, M.; Vanderroest, S.; McDowell, L. Structure of a small-molecule inhibitor complexed with GlmU from Haemophilus influenzae reveals an allosteric binding site (2008), Protein Sci., 17, 577-582.
[Zhou 2011] Zhou, Y.; Xin, Y.; Sha, S.; Ma, Y. Kinetic properties of Mycobacterium tuberculosis bifunctional GlmU (2011), Arch. Microbiol., 193, 751-757.
[Min 2012] Min, J.; Lin, D.; Zhang, Q.; Zhang, J.; Yu, Z. Structure-based virtual screening of novel inhibitors of the uridyltransferase activity of Xanthomonas oryzae pv. oryzae GlmU (2012), Eur. J. Med. Chem., 53, 150-158.
[Jagtap 2012] Jagtap, P.K.; Soni, V.; Vithani, N.; Jhingan, G.D.; Bais, V.S.; Nandicoori, V.K.; Prakash, B. Substrate bound crystal structures reveal features unique to Mycobacterium tuberculosis N-acetyl-glucosamine-1-phosphate uridyltransferase and a catalytic mechanism for acetyltransfer (2012), J. Biol. Chem., 287, 39524-39537.
[Yang 2010] Yang, T.; Echols, M.; Martin, A.; Bar-Peled, M. Identification and characterization of a strict and a promiscuous N-acetylglucosamine-1-P uridylyltransferase in Arabidopsis (2010), Biochem. J., 430, 275-284.
[Santos Junior 2013] Santos Junior, M.; de Assis, S.; Goes-Neto, A.; Duarte, A.; Alves, R.; Comar, M.; Taranto, A. Structure-based drug design studies of UDP-N-acetylglucosamine pyrophosphosrylase, a key enzyme for the control of witches broom disease (2013), Chem. Cent. J., 7, 48.
[Arakane 2011] Arakane, Y.; Baguinon, M.C.; Jasrapuria, S.; Chaudhari, S.; Doyungan, A.; Kramer, K.J.; Muthukrishnan, S.; Beeman, R.W. Both UDP N-acetylglucosamine pyrophosphorylases of Tribolium castaneum are critical for molting, survival and fecundity (2011), Insect Biochem. Mol. Biol., 41, 42-50.
[Santos Jr. 2011] Santos Jr., M.; Goncalves, P.; Taranto, A.; Koblitz, M.; Goes-Neto, A.; Pirovani, C.; Cascardo, J.; Da Cruz, S.; Zingali, R.; Pereira, G.; Dias, C.; De Assis, S. Purification, characterization and structural determination of UDP-N-acetylglucosamine pyrophosphorylase produced by Moniliophthora perniciosa (2011), J. Braz. Chem. Soc., 22, 1015-1023.
[Trempe 2011] Trempe, J.F.; Shenker, S.; Kozlov, G.; Gehring, K. Self-association studies of the bifunctional N-acetylglucosamine-1-phosphate uridyltransferase from Escherichia coli (2011), Protein Sci., 20, 745-752.
[Zhang 2010] Zhang, Z.; Akutsu, J.; Kawarabayasi, Y. Identification of novel acetyltransferase activity on the thermostable protein ST0452 from Sulfolobus tokodaii strain 7 (2010), J. Bacteriol., 192, 3287-3293.
[Zhang 2007a] Zhang, Z.; Akutsu, J.; Tsujimura, M.; Kawarabayasi, Y. Increasing in archaeal GlcNAc-1-P uridyltransferase activity by targeted mutagenesis while retaining its extreme thermostability (2007), J. Biochem., 141, 553-562.
[Zhang 2015] Zhang, Z.; Shimizu, Y.; Kawarabayasi, Y.; Extremophiles 19, 417-427 (2015) Characterization of the amino acid residues mediating the unique amino-sugar-1-phosphate acetyltransferase activity of the archaeal ST0452 protein
[Vithani 2014] Vithani, N.; Bais, V.; Prakash, B. GlmU (N-acetylglucosamine-1-phosphate uridyltransferase) bound to three magnesium ions and ATP at the active site (2014), Acta Crystallogr. Sect. F, 70, 703-708.
[Sharma 2015] Sharma, R.; Rani, C.; Mehra, R.; Nargotra, A.; Chib, R.; Rajput, V.; Kumar, S.; Singh, S.; Sharma, P.; Khan, I. Identification and characterization of novel small molecule inhibitors of the acetyltransferase activity of Escherichia coli N-acetylglucosamine-1-phosphate-uridyltransferase/glucosamine-1-phosphate-acetyltransferase (GlmU) (2015), Appl. Microbiol. Biotechnol., 100, 3071-3085.
[Patin 2015] Patin, D.; Bayliss, M.; Mengin-Lecreulx, D.; Oyston, P.; Blanot, D. Purification and biochemical characterisation of GlmU from Yersinia pestis (2015), Arch. Microbiol., 197, 371-378.
[Sharma 2016a] Sharma, R.; Lambu, M.R.; Jamwal, U.; Rani, C.; Chib, R.; Wazir, P.; Mukherjee, D.; Chaubey, A.; Khan, I.A. Escherichia coli N-acetylglucosamine-1-phosphate-uridyltransferase/glucosamine-1-phosphate-acetyltransferase (GlmU) inhibitory activity of terreic acid isolated from Aspergillus terreus (2016), J. Biomol. Screen., 21, 342-353.
[Dziadek 2016] Dziadek, B.; Brzostek, A.; Grzybowski, M.; Fol, M.; Krupa, A.; Kryczka, J.; Plocinski, P.; Kurdowska, A.; Dziadek, J. Mycobacterium tuberculosis AtsG (Rv0296c), GlmU (Rv1018c) and SahH (Rv3248c) proteins function as the human IL-8-binding effectors and contribute to pathogen entry into human neutrophils (2016), PLoS ONE, 11, e0148030.
[Soni 2015] Soni, V.; Upadhayay, S.; Suryadevara, P.; Samla, G.; Singh, A.; Yogeeswari, P.; Sriram, D.; Nandicoori, V.K. Depletion of M. tuberculosis GlmU from infected murine lungs effects the clearance of the pathogen (2015), PLoS Pathog., 11, e1005235.
[Rani 2015] Rani, C.; Mehra, R.; Sharma, R.; Chib, R.; Wazir, P.; Nargotra, A.; Khan, I.A. High-throughput screen identifies small molecule inhibitors targeting acetyltransferase activity of Mycobacterium tuberculosis GlmU (2015), Tuberculosis, 95, 664-677.
[Urbaniak 2013] Urbaniak, M.D.; Collie, I.T.; Fang, W.; Aristotelous, T.; Eskilsson, S.; Raimi, O.G.; Harrison, J.; Navratilova, I.H.; Frearson, J.A.; van Aalten, D.M.; Ferguson, M.A. A novel allosteric inhibitor of the uridine diphosphate N-acetylglucosamine pyrophosphorylase from Trypanosoma brucei (2013), ACS Chem. Biol., 8, 1981-1987.
[Edwards 2015] Edwards, T.; Gardberg, A.; Phan, I.; Zhang, Y.; Staker, B.; Myler, P.; Lorimer, D. Structure of uridine diphosphate N-acetylglucosamine pyrophosphorylase from Entamoeba histolytica (2015), Acta Crystallogr. Sect. F, 71, 560-565.
[Humphreys 2013] Humphreys, G.B.; Jud, M.C.; Monroe, K.M.; Kimball, S.S.; Higley, M.; Shipley, D.; Vrablik, M.C.; Bates, K.L.; Letsou, A. Mummy, A UDP-N-acetylglucosamine pyrophosphorylase, modulates DPP signaling in the embryonic epidermis of Drosophila (2013), Dev. Biol., 381, 434-445.
[Shi 2016] Shi, J.F.; Fu, J.; Mu, L.L.; Guo, W.C.; Li, G.Q. Two Leptinotarsa uridine diphosphate N-acetylglucosamine pyrophosphorylases are specialized for chitin synthesis in larval epidermal cuticle and midgut peritrophic matrix (2016), Insect Biochem. Mol. Biol., 68, 1-12.
[Wang 2015a] Wang, Z.; Wang, Y.; Hong, X.; Hu, D.; Liu, C.; Yang, J.; Li, Y.; Huang, Y.; Feng, Y.; Gong, H.; Li, Y.; Fang, G.; Tang, H.; Li, Y. Functional inactivation of UDP-N-acetylglucosamine pyrophosphorylase 1 (UAP1) induces early leaf senescence and defence responses in rice (2015), J. Exp. Bot., 66, 973-987.
[Liu 2013] Liu, X.; Li, F.; Li, D.; Ma, E.; Zhang, W.; Zhu, K.Y.; Zhang, J. Molecular and functional analysis of UDP-N-acetylglucosamine pyrophosphorylases from the migratory locust, Locusta migratoria (2013), PLoS ONE, 8, e71970.
[Wang 2015b] Wang, S.; Fu, X.; Liu, Y.; Liu, X.W.; Wang, L.; Fang, J.; Wang, P.G. Probing the roles of conserved residues in uridyltransferase domain ofEscherichia coli K12 GlmU by site-directed mutagenesis (2015), Carbohydr. Res., 413, 70-74.
[Jagtap 2013] Jagtap, P.K.; Verma, S.K.; Vithani, N.; Bais, V.S.; Prakash, B. Crystal structures identify an atypical two-metal-ion mechanism for uridyltransfer in GlmU: its significance to sugar nucleotidyl transferases (2013), J. Mol. Biol., 425, 1745-1759.
[Tran 2013] Tran, A.T.; Wen, D.; West, N.P.; Baker, E.N.; Britton, W.J.; Payne, R.J. Inhibition studies on Mycobacterium tuberculosis N-acetylglucosamine-1-phosphate uridyltransferase (GlmU) (2013), Org. Biomol. Chem., 11, 8113-8126.
[Qi 2015] Qi, X.; Deng, W.; Gao, M.; Mao, B.; Xu, S.; Chen, C.; Zhang, Q. Novel lead compound optimization and synthesized based on the target structure of Xanthomonas oryzae pv. oryzae GlmU (2015), Pestic. Biochem. Physiol., 122, 22-28.
[Honda 2017a] Honda, Y.; Zang, Q.; Shimizu, Y.; Dadashipour, M.; Zhang, Z.; Kawarabayasi, Y. Increasing the thermostable sugar-1-phosphate nucleotidylyltransferase activities of the archaeal ST0452 protein through site saturation mutagenesis of the 97th amino acid position (2017), Appl. Environ. Microbiol., 83, e02291 .
[Honda 2018] Honda, Y.; Nakano, S.; Ito, S.; Dadashipour, M.; Zhang, Z.; Kawarabayasi, Y. Improvement of ST0452 N-acetylglucosamine-1-phosphate uridyltransferase activity by the cooperative effect of two single mutations identified through structure-based protein engineering (2018), Appl. Environ. Microbiol., 84, e002213-18 .
[Dadashipour 2018] Dadashipour, M.; Iwamoto, M.; Hossain, M.M.; Akutsu, J.I.; Zhang, Z.; Kawarabayasi, Y. Identification of a direct biosynthetic pathway for UDP-N-acetylgalactosamine from glucosamine-6-phosphate in thermophilic crenarchaeon Sulfolobus tokodaii (2018), J. Bacteriol., 200, e00048-18 .
[Zhang 2007b] Zhang, Z.; Akutsu, J.; Tsujimura, M.; Kawarabayasi, Y. Increasing in archaeal GlcNAc-1-P uridyltransferase activity by targeted mutagenesis while retaining its extreme thermostability (2007), J. Biochem., 141, 553-562 .
[Zhang 2005b] Zhang, Z.; Tsujimura, M.; Akutsu, J.; Sasaki, M.; Tajima, H.; Kawarabayasi, Y. Identification of an extremely thermostable enzyme with dual sugar-1-phosphate nucleotidylyltransferase activities from an acidothermophilic archaeon, Sulfolobus tokodaii strain 7 (2005), J. Biol. Chem., 280, 9698-9705 .
[Honda 2017b] Honda, Y.; Zang, Q.; Shimizu, Y.; Dadashipour, M.; Zhang, Z.; Kawarabayasi, Y. Increasing the thermostable sugar-1-phosphate nucleotidylyltransferase activities of the archaeal ST0452 protein through site saturation mutagenesis of the 97th amino acid position (2017), Appl. Environ. Microbiol., 83, e02291-16 .
[Sharma 2016b] Sharma, R.; Rani, C.; Mehra, R.; Nargotra, A.; Chib, R.; Rajput, V.; Kumar, S.; Singh, S.; Sharma, P.; Khan, I. Identification and characterization of novel small molecule inhibitors of the acetyltransferase activity of Escherichia coli N-acetylglucosamine-1-phosphate-uridyltransferase/glucosamine-1-phosphate-acetyltransferase (GlmU) (2016), Appl. Microbiol. Biotechnol., 100, 3071-3085 .
[Craggs 2018] Craggs, P.D.; Mouilleron, S.; Rejzek, M.; de Chiara, C.; Young, R.J.; Field, R.A.; Argyrou, A.; de Carvalho, L.P.S. The Mechanism of acetyl transfer catalyzed by Mycobacterium tuberculosis GlmU (2018), Biochemistry, 57, 3387-3401 .
[Han 2019] Han, X.; Chen, C.; Yan, Q.; Jia, L.; Taj, A.; Ma, Y. Action of dicumarol on glucosamine-1-phosphate acetyltransferase of GlmU and Mycobacterium tuberculosis (2019), Front. Microbiol., 10, 1799 .
[Bais 2020] Bais, V.S.; Aggarwal, P.; Bharadwaj, P.; Prakash, B. Classification, characterization and structural analysis of sugar nucleotidylyltransferase family of enzymes (2020), Biochem. Biophys. Res. Commun., 525, 780-785 .
[Palaka 2019] Palaka, B.K.; Velmurugan Ilavarasi, A.; Sapam, T.D.; Kotapati, K.V.; Nallala, V.S.; Khan, M.B.; Ampasala, D.R. Molecular cloning, gene expression analysis, and in silico characterization of UDP-N-acetylglucosamine pyrophosphorylase from Bombyx mori (2019), Biotechnol. Appl. Biochem., 66, 880-899 .
[Patel 2020] Patel, H.M.; Palkar, M.; Karpoormath, R. Exploring MDR-TB inhibitory potential of 4-aminoquinazolines as Mycobacterium tuberculosis N-acetylglucosamine-1-phosphate uridyltransferase (GlmUMTB) inhibitors (2020), Chem. Biodivers., 17, e2000237 .
[Braden 2020] Braden, L.; Michaud, D.; Igboeli, O.O.; Dondrup, M.; Hamre, L.; Dalvin, S.; Purcell, S.L.; Kongshaug, H.; Eichner, C.; Nilsen, F.; Fast, M.D. Identification of critical enzymes in the salmon louse chitin synthesis pathway as revealed by RNA interference-mediated abrogation of infectivity (2020), Int. J. Parasitol., 50, 873-889 .
[Sharma 2016c] Sharma, R.; Lambu, M.R.; Jamwal, U.; Rani, C.; Chib, R.; Wazir, P.; Mukherjee, D.; Chaubey, A.; Khan, I.A. Escherichia coli N-acetylglucosamine-1-phosphate-uridyltransferase/glucosamine-1-phosphate-acetyltransferase (GlmU) inhibitory activity of terreic acid isolated from Aspergillus terreus (2016), J. Biomol. Screen., 21, 342-353 .
[Debets 2020] Debets, M.F.; Tastan, O.Y.; Wisnovsky, S.P.; Malaker, S.A.; Angelis, N.; Moeckl, L.K.R.; Choi, J.; Flynn, H.; Wagner, L.J.S.; Bineva-Todd, G.; Antonopoulos, A.; Cioce, A.; Browne, W.M.; Li, Z.; Briggs, D.C.; Douglas, H.L.; Hess, G.T.; Agbay, A.J.; Roustan, C.; Kjaer, S.; Haslam, S.M.; Snijders, A.P.; Bassik, M.C.; , M. Metabolic precision labeling enables selective probing of O-linked N-acetylgalactosamine glycosylation (2020), Proc. Natl. Acad. Sci. USA, 117, 25293-25301 .